SynGO synapse annotation of Ptpn1
GO-CAM causal activity model. Organism: Rattus norvegicus.
Rationale: Figure 1 shows the colocalization of PTP1B (PTPN1) and synapsin-1 at synaptic puncta of cultured rat hippocampal neurons using confocal microscopy. Authors observe: "PTP1B displays a punctate distribution in dendritic shafts and in thin axons. Occasionally, PTP1B puncta locates in dendritic protrusions. In neurons of DIV21, PTP1B puncta sometimes can be seen at the heads of mushroom-like spines". Figure 2 shows localization and dynamics of GFP-PTP1B in dendritic protrusions of cultured rat hippocampal neurons. Authors observe: "GFP-PTP1B is observed in mushroom-like dendritic spines as fingerlike extensions from dendritic shafts (Figure 2C). Quantitative analysis reveals that GFP-PTP1B extensions are present in 11.4% of the dendritic protrusions at DIV10 and in 13.5% at DIV21 (Table 2). These extensions can be found protruding towards PSD-95 clusters detected by immunofluorescence (Figure 2F)." The scarce colocalization with synaptic markers and the low frequency of localization in dendritic spines suggest that PTP1B may be a transient component of this compartment.. Experimental description: "Hippocampal neurons from rat embryos were cultured in serum-free medium and fixed at DIV10 (A-C) and DIV21 (D-K)." p.3 M&M: "The following antibodies were used for immunofluorescence: mouse monoclonal antibody against PTP1B (1/200) from Calbiochem (EMD Biosciences, San Diego, CA);"
Gene products: Ptpn1

Annotated activities:
1. activity of Ptpn1 [cell-based assay, confocal microscopy, immunodetection assay: PMID 22844492]
   occurs in: postsynapse (part of glutamatergic synapse (part of hippocampal formation)) [PMID 22844492]